Text mining of the figure suggests these Homo sapiens genes: FOXP3, CD8A, CD8B, IL17A, PDCD1, RPL17

Caption: Modulation of Treg phenotype in the tumor context through pharmacological strategies. (A) Treatment with Venetoclax, a BCL-2 inhibitor, promotes the phenotypic shift of Treg cells (FoxP3+) toward a Th17 profile, associated with a proinflammatory environment. (B) Inhibition of the Hedgehog (Hh) signaling pathway in Treg cells enhances the effector function of CD8+ T cells, contributing to a more effective antitumor response. These strategies highlight the therapeutic potential of reprogramming Treg cells to overcome immunosuppression in the tumor microenvironment
Paper: Regulatory T cells in cancer: from immunosuppression to therapeutic targeting. Paola Basurto-Olvera, et al. Front Immunol. 2025 Nov 27;16(NA). PMC12695856, F4
Pathway figure: Treg phenotype in the tumor context through pharmacological strategies
